SULT1A3
Organism: Homo sapiens
Identifier: P0DMM9
Protein name: Sulfotransferase 1A3

Regulation collected from pathway and interaction resources:
1. FOXP3 (Forkhead box protein P3) regulates transcription of SULT1A3 [HTRIdb; PMID 20554955]
2. GABPA (GA-binding protein alpha chain) induces transcription of SULT1A3 [GOA; PMID 24136195]

Intercellular roles and location: intracellular